IFNG: pathway-derived functional interactions
Reactome functional interaction network. Organism: Homo sapiens.

IFNG acts on [activation, catalysis, inhibition] PTPN11.
IFNG acts on [activation, catalysis] MAPK1, MAPK3.
IFNG acts on [activation] CALM3, CBL, MAP3K1, MAP3K11, PIK3CA, PIK3R1, YBX1.
IFNG acts on and is acted on by [activation, catalysis] CAMK2A, CAMK2B, CAMK2D, CAMK2G.
IFNG acts on and is acted on by [activation, expression control, same complex, shared input] STAT1.
IFNG acts on and is acted on by [activation, expression control] STAT5A.
IFNG acts on and is acted on by [catalysis, same complex, shared input] IFNGR1, IFNGR2, JAK1.
IFNG inhibits (-) [inhibition] PTGES3, TERT.
IFNG inhibits (-) and is acted on by [activation, inhibition, same reaction] IL12B, IL12RB1, TYK2.
IFNG inhibits (-) and is acted on by [activation, inhibition] IL23A, IL23R.
IFNG is acted on by [activation, catalysis, inhibition, same complex, same reaction, shared input] JAK2.
IFNG is acted on by [catalysis, same reaction] PTPN6.
IFNG is acted on by [catalysis] PRKCD, PTPN1.
IFNG is acted on by [expression control] ATF2, CREB1, EGR1, NFKB1, REL, STAT4, STAT5B, USF1.
IFNG is functionally linked, without direction, to [same complex, same reaction, shared input] SOCS1, SOCS3.
IFNG is functionally linked, without direction, to [same complex, shared input] IFNAR1, PTPN2, RAF1.
IFNG is functionally linked, without direction, to [same complex] IRF1.
IFNG is functionally linked, without direction, to [same reaction] CDKN1B, IL12A, IL12RB2.